NGFs (nerve growth factors)
Signalling relations curated in SPIKE. Organism: Homo sapiens.

Family with members: NGF, NTF3, NTF4, BDNF
Downstream: NGFs activates (+) TrkA/B by physical interaction [Sitek 2005, PMID 15654083]